An enzyme

Reaction:
- (3Z)-4-(2-carboxyphenyl)-2-oxobut-3-enoate + H2O = 2-formylbenzoate + pyruvate

Reactions in KEGG:
- (3E)-4-(2-Carboxyphenyl)-2-oxobut-3-enoate + H2O <=> 2-Carboxybenzaldehyde + Pyruvate (R03465)
- (3Z)-4-(2-Carboxyphenyl)-2-oxobut-3-enoate + H2O <=> 2-Carboxybenzaldehyde + Pyruvate (R07713)

Substrates:
- (3Z)-4-(2-carboxyphenyl)-2-oxobut-3-enoate; H2O

Products:
- 2-formylbenzoate; pyruvate

Pathways:
- Polycyclic aromatic hydrocarbon degradation (map00624)
- Microbial metabolism in diverse environments (map01120)

The enzyme described above: 4-(2-carboxyphenyl)-2-oxobut-3-enoate aldolase
EC 4.1.2.34
Class: Lyases > Carbon-carbon lyases > Aldehyde-lyases
Systematic name: (3Z)-4-(2-carboxyphenyl)-2-oxobut-3-enoate 2-formylbenzoate-lyase (pyruvate-forming)
Also called: 2'-carboxybenzalpyruvate aldolase; (3E)-4-(2-carboxyphenyl)-2-oxobut-3-enoate 2-carboxybenzaldehyde-lyase; (3Z)-4-(2-carboxyphenyl)-2-oxobut-3-enoate 2-formylbenzoate-lyase

Comment:
- Involved, with EC 1.13.11.38 (1-hydroxy-2-naphthoate 1,2-dioxygenase), in the metabolism of phenanthrene in bacteria.

Orthologs:
- 4-(2-carboxyphenyl)-2-oxobut-3-enoate aldolase (phdJ, K11949)

History:
- EC 4.1.2.34 created 1989

References:
- Barnsley EA. Phthalate pathway of phenanthrene metabolism: formation of 2'-carboxybenzalpyruvate. J Bacteriol 154:113-7 (1983) PMID:6833175
